ATG39 (SGD:S000004303)
Organism: Saccharomyces cerevisiae S288C
Type: Gene Ontology causal activity model

Annotated activities:
- ATG39 acts in nucleophagy (part of cellular response to nitrogen starvation) [mutant phenotype: PMID 26040717]
- ATG39 acts in reticulophagy (part of cellular response to nitrogen starvation) [mutant phenotype: PMID 26040717]
- ATG39 has protein-macromolecule adaptor activity [mutant phenotype: PMID 26040717]
Other statements:
- ATG39 (located in perinuclear endoplasmic reticulum) [direct assay: PMID 26040717]